A compound

Properties:
Formula: C3H3NOS2
Exact mass: 132.9656
Mol weight: 133.20

The compound described above: Rhodanine
KEGG compound C07280
Also called: 2-Thioxo-4-thiazolidinone

Cross-references:
CAS: 141-84-4
PubChem: 9489
ChEBI: 8830
PDB-CCD: E60[PDBj]
J-GLOBAL: J5.808D
